MNXR148460: GDPmannose:phosphomannan mannosephosphotransferase

Reaction: GMP + Phosphomannan mannosephosphate = GDP-alpha-D-mannose + Phosphomannan
Not balanced or not checked.
Compounds:
- GMP (MNXM1101285; chebi:58115), C10H12N5O8P, charge -2, SMILES NC1=NC2=C(N=CN2[C@@H]2O[C@H](COP(=O)([O-])[O-])[C@@H](O)[C@H]2O)C(=O)N1
- Phosphomannan mannosephosphate (MNXM727654; seedM:cpd16482)
- GDP-alpha-D-mannose (MNXM1104188; chebi:57527), C16H23N5O16P2, charge -2, SMILES NC1=NC2=C(N=CN2[C@@H]2O[C@H](COP(=O)([O-])OP(=O)([O-])O[C@H]3O[C@H](CO)[C@@H](O)[C@H](O)[C@@H]3O)[C@@H](O)[C@H]2O)C(=O)N1
- Phosphomannan (MNXM740005; seedM:cpd16305)
EC numbers: 2.7.8.9 (phosphomannan mannosephosphotransferase)

The same reaction in each source database:
- ModelSEED rxn11581 (GDPmannose:phosphomannan mannosephosphotransferase; R03924): GDP-mannose + Phosphomannan = H+ + GMP + Phosphomannan mannosephosphate
